CBX7 (chromobox 7)
Homo sapiens, OmniPath curated transcription factor targets

Targets, with the resources that list them (2):
- CCNE1 (cyclin E1): TRRUST; PMID 22214847
- CDH1 (cadherin 1): TRRUST; PMID 19706751
